MNXR103079: PPAP 18 0 18 0

Reaction: Dag hs 18 0 18 0 + phosphate = Pa hs 18 0 18 0 + H2O
Not balanced or not checked.
Compounds:
- Dag hs 18 0 18 0 (MNXM146135; biggM:dag_hs_18_0_18_0)
- phosphate (MNXM9; chebi:43474), HO4P, charge -2, SMILES [H]OP(=O)([O-])[O-]
- Pa hs 18 0 18 0 (MNXM147252; biggM:pa_hs_18_0_18_0)
- H2O (WATER; mnx:WATER), H2O, charge 0, SMILES [H]O[H]

The same reaction in each source database:
- BiGG PPAP_18_0_18_0 (PPAP 18 0 18 0): Phosphate + Dag hs 18 0 18 0[c] = H2O H2O + Pa hs 18 0 18 0[c]
